# L-proline 4-hydroxylase
KEGG ortholog K21615
EC: 1.14.11.57

## Functional classification
* KEGG Orthology (KO) > Not Included in Pathway or Brite > Unclassified: metabolism > Enzymes with EC numbers
* Enzymes > 1. Oxidoreductases > 1.14  Acting on paired donors, with incorporation or reduction of molecular oxygen > 1.14.11  With 2-oxoglutarate as one donor, and incorporation of one atom of oxygen into each donor > 1.14.11.57  L-proline trans-4-hydroxylase

## References
* Shibasaki T et al. Microbial proline 4-hydroxylase screening and gene cloning. Appl Environ Microbiol 65:4028-31 (1999) doi:10.1128/AEM.65.9.4028-4031.1999
